SynGO synapse annotation of Trim47
Organism: Rattus norvegicus
Type: Gene Ontology causal activity model
Rationale: Figure 5: Hippocampal neurons (DIV 3) were transduced with lentivirus expressing shRNAs against TRIM47 along with mCherry. Prior to transduction, CAG-GFP was transfected in hippocampal neurons (DIV 2) to visualize the dendritic spine. Confocal imaging at DIV21 showed that knockdown of TRIM47 led to a significant increase of total dendritic spine density.. Experimental description: Results, Figure 3 legend: "Synaptoneurosome is prepared from rat hippocampus ... Rat brain sections at P14 and P60 are immunostained for TRIM47 ..." antibody: TRIM47 (1:500; Bethyl Laboratories, #A301-194A)

Annotated activities:
1. activity of Trim47 [PMID 36211980]
   part of: regulation of postsynapse assembly (occurs in glutamatergic synapse (part of hippocampal formation)) [PMID 36211980]

Gene products: Trim47